Genetic pathways disrupted by ENPP1 deficiency provide insight into mechanisms of osteoporosis, osteomalacia, and paradoxical mineralization
Genetic pathways disrupted by ENPP1 deficiency provide insight into mechanisms of osteoporosis, osteomalacia, and paradoxical mineralization. Nathan D. Maulding, et al. Bone. ;142:115656-115656. PMC7744330, F8

ENPP1 deficiency induces pathways of paradoxical mineralization. (A) ENPP1 deficiency increases FGF23 gene transcription in bone and intact [FGF23] in plasma. Increased [FGF23] is associated with impaired trabecular bone microarchitecture in osteoporosis []. ENPP1 deficiency decreases Wnt transcription in bone, increases transcription of the Wnt inhibitors Wif1 in kidney and Sfrp1 in liver, and decreases the transcription of Wnt ligand Fzd8 in liver, all leading to decreased Wnt signaling, contributing to decreased bone mass. Increased FGF23 has also been shown to suppress Wnt in animal models of CKD [], further exacerbating low bone mass. (B) ENPP1 deficiency directly leads to decreased plasma [PPi] through inefficient hydrolysis of ATP, inducing ectopic mineralization. A second pathway of ectopic mineralization from Wnt inhibition has been described in animal models of CKD via suppression of Ankh, which reduces extracellular PPi [].

Possible Homo sapiens genes, matched automatically to the figure's text: FGF23, WIF1, ENPP1, SFRP1, FZD8, ANKH
Possible Mus musculus genes, matched automatically to the figure's text: Fgf23, Wif1, Enpp1, Sfrp1, Fzd8
